Guatrypleumycine A, Cyclo(trans-10-hydroxy-l-Trp-l-Leu) biosynthetic gene cluster from Streptomyces albofaciens NBRC 12833 (MIBiG BGC0003252)

Organism: Streptomyces albofaciens NBRC 12833 (NCBI taxon 1306175)
Biosynthetic class: NRPS, Type V
Locus: PDCM01000002.1, positions 31658-36070. Evidence linking the locus to the compound: Heterologous expression [doi:10.1021/acs.jnatprod.4c00837]
Annotation: completeness unknown, quality questionable.

Compounds
- Guatrypleumycine A: C23H25N7O3, 447.2019 Da; SMILES c1ccc2N[C@]3([H])N4C(=O)[C@H](CC(C)C)NC(=O)[C@]4([H])C[C@]3(c3nc4c(=O)[nH]c(N)cc4[nH]3)c2c1; bioactivity: Antibiotic (antibacterial) (tested, not observed); structure evidence: NMR [doi:10.1021/acs.jnatprod.4c00837]; Other (Heterologous expression) [doi:10.1021/acs.jnatprod.4c00837]
- Cyclo(trans-10-hydroxy-l-Trp-l-Leu): C17H21N3O3, 315.1583 Da; SMILES c1ccc2[nH]cc([C@H](O)[C@@H]3NC(=O)[C@H](CC(C)C)NC3=O)c2c1; bioactivity: Antibiotic (antibacterial) (tested, not observed); structure evidence: NMR [doi:10.1021/acs.jnatprod.4c00837]

References: doi:10.1021/acs.jnatprod.4c00837